EC 3.4.21.91: Flavivirin (BRENDA) (part 6 of 7)
Reaction: Selective hydrolysis of -Xaa-Xaa-/-Yaa- bonds in which each of the Xaa can be either Arg or Lys and Yaa can be either Ser or Ala

Hill, M.E.; Yildiz, M.; Hardy, J.A. Cysteine disulfide traps reveal distinct conformational ensembles in dengue virus NS2B-NS3 protease (2019), Biochemistry, 58, 776-787 .
Organisms: Dengue virus type 2, Dengue virus type 2 Thailand/16681/1984
Variants: A125C/V162C (site-directed mutagenesis, the mutant shows 32% reduction in activity due to the cysteine substitution. Linked A125C/V162C, in which both mutations are within the protease domain, does not migrate differently without DTT. The unlinked either trap does not form intermolecular disulfide bonds) [Dengue virus type 2]; I73C/P106C (site-directed mutagenesis, the linked open trap mutant does not form intermolecular disulfide bonds appreciably, as evidenced by the lack of higher-molecular weight bands. Unlinked I73C/P106C forms a small amount of NS2BS-SNS3pro, which shows retarded migration as NS2B and NS3pro electrophorese as a single disulfide-bonded complex) [Dengue virus type 2]; K117A (site-directed mutagenesis) [Dengue virus type 2]; K117C (site-directed mutagenesis) [Dengue virus type 2]; K117R (site-directed mutagenesis) [Dengue virus type 2]; multiple types of protein constructs have been used for NS2B-NS3pro expression. In one type, a Gly4SerGly4 linker joins NS2B to NS3pro, reported to improve expression and purification, while another type requires co-expression of the unlinked NS2B and NS3 regions. The catalytic activity is slightly different between the linked and unlinked protein constructs, with the unlinked form showing activity approximately 0-5fold greater than that of the linked form, likely due to constraints introduced by the synthetic linker [Dengue virus type 2]; S75C (site-directed mutagenesis) [Dengue virus type 2]; S75C/K117C (site-directed mutagenesis, linked S75C/K117C is induced to form the NS2BS-SNS3pro closed conformation in the presence of active site inhibitor 4-(2-aminoethyl)benzenesulfonyl fluoride, suggesting that the mutation forms a disulfide bond when the enzyme is resting in the active conformation. The S75C/K117C pair is close together in the closed conformation but far apart in the open conformation and should therefore trap this variant in the closed conformation upon intramolecular disulfide bond formation) [Dengue virus type 2]
pH optimum: 8.5 (assay at) [Dengue virus type 2]
Temperature optimum: 37 °C (assay at) [Dengue virus type 2]
Cloning: recombinant expression of codon-optimized N-terminally His6-tagged dengue virus serotype 2 protease (DENV2 NS2B-NS3pro)from linked and unlinked constructs in Escherichia coli strain BL21(DE3) [Dengue virus type 2]
Purification: recombinant His6-tagged protease DENV2 NS2B-NS3pro linked and form from Escherichia coli strain BL21(DE3) by nickel affinity chromatography, recombinant unlinked enzyme is purified by anion exchange chromatography [Dengue virus type 2]
Names used: dengue virus protease [Dengue virus type 2]; dengue virus serotype 2 protease [Dengue virus type 2]; DENV2 NS2BNS3pro [Dengue virus type 2]; NS2B-NS3pro [Dengue virus type 2]

Takagi, Y.; Matsui, K.; Nobori, H.; Maeda, H.; Sato, A.; Kurosu, T.; Orba, Y.; Sawa, H.; Hattori, K.; Higashino, K.; Numata, Y.; Yoshida, Y. Discovery of novel cyclic peptide inhibitors of dengue virus NS2B-NS3 protease with antiviral activity (2017), Bioorg. Med. Chem. Lett., 27, 3586-3590 .
Organisms: Dengue virus type 2
Protein: DENV-2
Substrates and products: NS2B-NS3 protease is a trypsin-like protease with a serine protease catalytic triad (His51, Asp75, Ser135) that has a polybasic substrate recognition profile
Inhibitors (-): cyclo(D-arginyl-L-arginyl-L-arginyl-L-lysyl-L-seryl-4-phenyl-L-phenylalanyl-L-seryl-D-arginyl); cyclo(D-arginyl-L-arginyl-L-arginyl-L-lysyl-L-seryl-4-phenyl-L-phenylalanyl-L-seryl-D-phenylalanyl); cyclo(L-alanylglycyl-L-alanyl-L-arginyl-L-lysyl-L-serylglycyl-L-cysteinyl); cyclo(L-alanylglycyl-L-lysyl-L-alanyl-L-lysyl-L-serylglycyl-L-cysteinyl); cyclo(L-alanylglycyl-L-lysyl-L-arginyl-L-alanyl-L-serylglycyl-L-cysteinyl); cyclo(L-alanylglycyl-L-lysyl-L-arginyl-L-lysyl-L-alanylglycyl-L-cysteinyl); cyclo(L-alanylglycyl-L-lysyl-L-arginyl-L-lysyl-L-seryl-L-phenylalanyl-L-cysteinyl); cyclo(L-alanylglycyl-L-lysyl-L-arginyl-L-lysyl-L-serylglycyl-L-alanyl); cyclo(L-alanylglycyl-L-lysyl-L-arginyl-L-lysyl-L-serylglycyl-L-cysteinyl); cyclo(L-arginyl-L-lysyl-L-seryl-4-phenyl-L-phenylalanyl-L-seryl-D-phenylalanyl-D-prolyl-L-arginyl); cyclo(L-arginyl-L-lysyl-L-seryl-4-phenyl-L-phenylalanyl-L-seryl-D-phenylalanyl-D-prolyl-L-lysyl); cyclo[3-(1-naphthyl)-L-alanyl-D-phenylalanyl-D-arginyl-L-arginyl-L-arginyl-L-lysyl-L-alanyl-(2S)-2-amino-4-phenylbutanoyl]; cyclo[3-(1-naphthyl)-L-alanyl-D-phenylalanyl-D-arginyl-L-arginyl-L-arginyl-L-lysyl-L-seryl-(2S)-2-amino-4-phenylbutanoyl]; cyclo[3-(1-naphthyl)-L-alanyl-D-phenylalanyl-D-arginyl-L-arginyl-L-arginyl-L-lysyl-N6-[CH2NH]-L-alanyl-(2S)-2-amino-4-phenylbutanoyl]; cyclo[3-(2-naphthyl)-D-alanyl-D-arginyl-L-arginyl-L-arginyl-L-lysyl-3-(2-naphthyl)-D-alanyl-(2S)-2-amino-4-phenylbutanoyl-L-phenylalanyl]; cyclo[3-(2-naphthyl)-D-alanyl-D-arginyl-L-arginyl-L-arginyl-L-lysyl-D-phenylalanyl-(2S)-2-amino-4-phenylbutanoyl-L-phenylalanyl]; cyclo[3-(2-naphthyl)-L-alanyl-D-phenylalanyl-D-arginyl-L-arginyl-L-arginyl-L-lysyl-L-seryl-(2S)-2-amino-4-phenylbutanoyl]; cyclo[3-(2-naphthyl)-L-alanyl-L-seryl-D-phenylalanyl-D-prolyl-L-lysyl-L-arginyl-L-lysyl-L-seryl]; cyclo[D-alanyl-L-lysyl-L-arginyl-L-lysyl-L-seryl-(2S)-2-amino-4-phenylbutanoyl-L-seryl-D-phenylalanyl]; cyclo[L-alany-(2R)-2-phenylglycyl-L-lysyl-L-arginyl-L-lysyl-L-seryl-(2S)-2-amino-4-phenylbutanoyl]; cyclo[L-alany-(2S)-2-phenylglycyl-L-lysyl-L-arginyl-L-lysyl-L-seryl-(2S)-2-amino-4-phenylbutanoyl]; cyclo[L-alanyl-(2R)-2-amino-4-phenylbutanoylglycyl-L-lysyl-L-arginyl-L-lysyl-L-seryl-(2S)-2-amino-4-phenylbutanoyl]; cyclo[L-alanyl-(2S)-2-amino-4-phenylbutanoylglycyl-L-lysyl-L-arginyl-L-lysyl-L-seryl-(2S)-2-amino-4-phenylbutanoyl]; cyclo[L-alanyl-D-phenylalanylglycyl-L-lysyl-L-arginyl-L-lysyl-L-seryl-(2S)-2-amino-4-phenylbutanoyl]; cyclo[L-alanyl-L-lysyl-L-arginyl-L-lysyl-L-seryl-(2S)-2-amino-4-phenylbutanoyl-L-seryl-D-phenylalanyl]; cyclo[L-alanyl-L-phenylalanylglycyl-L-lysyl-L-arginyl-L-lysyl-L-seryl-(2S)-2-amino-4-phenylbutanoyl]; cyclo[L-alanylglycyl-L-lysyl-L-arginyl-L-lysyl-L-seryl-(2R)-2-amino-4-phenylbutanoyl-L-cysteinyl]; cyclo[L-alanylglycyl-L-lysyl-L-arginyl-L-lysyl-L-seryl-(2S)-2-amino-4-phenylbutanoyl-L-alanyl]; cyclo[L-alanylglycyl-L-lysyl-L-arginyl-L-lysyl-L-seryl-(2S)-2-amino-4-phenylbutanoyl-L-cysteinyl]; cyclo[L-alanylglycyl-L-lysyl-L-arginyl-L-lysyl-L-seryl-(2S)-2-phenylglycyl-L-cysteinyl]; cyclo[L-arginyl-L-lysyl-L-seryl-(2S)-2-amino-4-phenylbutanoyl-L-seryl-D-phenylalanyl-D-prolyl-L-lysyl]; cyclo[L-arginyl-L-lysyl-L-seryl-(2S)-2-amino-4-phenylbutanoyl-L-seryl-D-phenylalanyl-L-prolyl-L-lysyl]; cyclo[L-arginyl-L-lysyl-L-seryl-(2S)-2-amino-4-phenylbutanoyl-L-seryl-D-phenylalanylglycyl-L-lysyl]; discovery of cyclic peptide inhibitors of dengue virus NS2B-NS3 protease with antiviral activity. The introduction of aromatic residues at the appropriate positions and conformational restriction generates the most promising cyclic peptide. Cyclic peptides with proper positioning of additional arginines and aromatic residues exhibit antiviral activity against DENV. Replacing the C-terminal amide bond of the polybasic amino acid sequence with an amino methylene moiety stabilizes the cyclic peptides against hydrolysis by NS2BNS3 protease, while maintaining their enzyme inhibitory activity and antiviral activity
IC50: 0.00095 mM for cyclo[L-arginyl-L-lysyl-L-seryl-(2S)-2-amino-4-phenylbutanoyl-L-seryl-D-phenylalanyl-D-prolyl-L-lysyl] (pH and temperature not specified in the publication); 0.0011 mM for cyclo[3-(2-naphthyl)-D-alanyl-D-arginyl-L-arginyl-L-arginyl-L-lysyl-3-(2-naphthyl)-D-alanyl-(2S)-2-amino-4-phenylbutanoyl-L-phenylalanyl] (pH and temperature not specified in the publication); 0.0015 mM for cyclo[3-(2-naphthyl)-L-alanyl-D-phenylalanyl-D-arginyl-L-arginyl-L-arginyl-L-lysyl-L-seryl-(2S)-2-amino-4-phenylbutanoyl] (pH and temperature not specified in the publication); 0.0016 mM for cyclo[3-(1-naphthyl)-L-alanyl-D-phenylalanyl-D-arginyl-L-arginyl-L-arginyl-L-lysyl-L-seryl-(2S)-2-amino-4-phenylbutanoyl] (pH and temperature not specified in the publication); 0.0017 mM for cyclo[3-(1-naphthyl)-L-alanyl-D-phenylalanyl-D-arginyl-L-arginyl-L-arginyl-L-lysyl-L-alanyl-(2S)-2-amino-4-phenylbutanoyl] (pH and temperature not specified in the publication); 0.0017 mM for cyclo[3-(2-naphthyl)-D-alanyl-D-arginyl-L-arginyl-L-arginyl-L-lysyl-D-phenylalanyl-(2S)-2-amino-4-phenylbutanoyl-L-phenylalanyl] (pH and temperature not specified in the publication); 0.0021 mM for cyclo[3-(1-naphthyl)-L-alanyl-D-phenylalanyl-D-arginyl-L-arginyl-L-arginyl-L-lysyl-N6-[CH2NH]-L-alanyl-(2S)-2-amino-4-phenylbutanoyl] (pH and temperature not specified in the publication); 0.0023 mM for cyclo(D-arginyl-L-arginyl-L-arginyl-L-lysyl-L-seryl-4-phenyl-L-phenylalanyl-L-seryl-D-arginyl) (pH and temperature not specified in the publication); 0.0026 mM for cyclo[3-(2-naphthyl)-L-alanyl-L-seryl-D-phenylalanyl-D-prolyl-L-lysyl-L-arginyl-L-lysyl-L-seryl] (pH and temperature not specified in the publication); 0.0033 mM for cyclo[D-alanyl-L-lysyl-L-arginyl-L-lysyl-L-seryl-(2S)-2-amino-4-phenylbutanoyl-L-seryl-D-phenylalanyl] (pH and temperature not specified in the publication); 0.0037 mM for cyclo(D-arginyl-L-arginyl-L-arginyl-L-lysyl-L-seryl-4-phenyl-L-phenylalanyl-L-seryl-D-phenylalanyl) (pH and temperature not specified in the publication); 0.0038 mM for cyclo(L-arginyl-L-lysyl-L-seryl-4-phenyl-L-phenylalanyl-L-seryl-D-phenylalanyl-D-prolyl-L-lysyl) (pH and temperature not specified in the publication); 0.0038 mM for cyclo(L-arginyl-L-lysyl-L-seryl-4-phenyl-L-phenylalanyl-L-seryl-D-phenylalanyl-D-prolyl-L-arginyl) (pH and temperature not specified in the publication); 0.005 mM for cyclo[L-arginyl-L-lysyl-L-seryl-(2S)-2-amino-4-phenylbutanoyl-L-seryl-D-phenylalanylglycyl-L-lysyl] (pH and temperature not specified in the publication); 0.0076 mM for cyclo[L-alanyl-D-phenylalanylglycyl-L-lysyl-L-arginyl-L-lysyl-L-seryl-(2S)-2-amino-4-phenylbutanoyl] (pH and temperature not specified in the publication); 0.0092 mM for cyclo[L-alanylglycyl-L-lysyl-L-arginyl-L-lysyl-L-seryl-(2S)-2-amino-4-phenylbutanoyl-L-cysteinyl] (pH and temperature not specified in the publication); 0.0151 mM for cyclo[L-alany-(2R)-2-phenylglycyl-L-lysyl-L-arginyl-L-lysyl-L-seryl-(2S)-2-amino-4-phenylbutanoyl] (pH and temperature not specified in the publication); 0.0162 mM for cyclo[L-alanyl-(2R)-2-amino-4-phenylbutanoylglycyl-L-lysyl-L-arginyl-L-lysyl-L-seryl-(2S)-2-amino-4-phenylbutanoyl] (pH and temperature not specified in the publication); 0.0184 mM for cyclo[L-alanylglycyl-L-lysyl-L-arginyl-L-lysyl-L-seryl-(2S)-2-amino-4-phenylbutanoyl-L-alanyl] (pH and temperature not specified in the publication); 0.0198 mM for cyclo[L-alanyl-L-phenylalanylglycyl-L-lysyl-L-arginyl-L-lysyl-L-seryl-(2S)-2-amino-4-phenylbutanoyl] (pH and temperature not specified in the publication); 0.0221 mM for cyclo[L-alanylglycyl-L-lysyl-L-arginyl-L-lysyl-L-seryl-(2S)-2-phenylglycyl-L-cysteinyl] (pH and temperature not specified in the publication); 0.0222 mM for cyclo[L-alany-(2S)-2-phenylglycyl-L-lysyl-L-arginyl-L-lysyl-L-seryl-(2S)-2-amino-4-phenylbutanoyl] (pH and temperature not specified in the publication); 0.0256 mM for cyclo[L-alanyl-(2S)-2-amino-4-phenylbutanoylglycyl-L-lysyl-L-arginyl-L-lysyl-L-seryl-(2S)-2-amino-4-phenylbutanoyl] (pH and temperature not specified in the publication)
IC50: 0.0285 mM for cyclo[L-alanyl-L-lysyl-L-arginyl-L-lysyl-L-seryl-(2S)-2-amino-4-phenylbutanoyl-L-seryl-D-phenylalanyl] (pH and temperature not specified in the publication); 0.0387 mM for cyclo[L-alanylglycyl-L-lysyl-L-arginyl-L-lysyl-L-seryl-(2R)-2-amino-4-phenylbutanoyl-L-cysteinyl] (pH and temperature not specified in the publication); 0.0393 mM for cyclo(L-alanylglycyl-L-lysyl-L-arginyl-L-lysyl-L-seryl-L-phenylalanyl-L-cysteinyl) (pH and temperature not specified in the publication); 0.052 mM for cyclo[L-arginyl-L-lysyl-L-seryl-(2S)-2-amino-4-phenylbutanoyl-L-seryl-D-phenylalanyl-L-prolyl-L-lysyl] (pH and temperature not specified in the publication); 0.0574 mM for cyclo(L-alanylglycyl-L-lysyl-L-arginyl-L-lysyl-L-serylglycyl-L-alanyl) (pH and temperature not specified in the publication); 0.114 mM for cyclo(L-alanylglycyl-L-lysyl-L-arginyl-L-lysyl-L-serylglycyl-L-cysteinyl) (pH and temperature not specified in the publication); 0.2 mM for cyclo(L-alanylglycyl-L-alanyl-L-arginyl-L-lysyl-L-serylglycyl-L-cysteinyl) (pH and temperature not specified in the publication); 0.2 mM for cyclo(L-alanylglycyl-L-lysyl-L-alanyl-L-lysyl-L-serylglycyl-L-cysteinyl) (pH and temperature not specified in the publication); 0.2 mM for cyclo(L-alanylglycyl-L-lysyl-L-arginyl-L-alanyl-L-serylglycyl-L-cysteinyl) (pH and temperature not specified in the publication); 0.2 mM for cyclo(L-alanylglycyl-L-lysyl-L-arginyl-L-lysyl-L-alanylglycyl-L-cysteinyl) (pH and temperature not specified in the publication)
Function: physiological function (the two-component viral protease NS2B-NS3 is required for the production of mature viruses and plays a key role in maintaining infectivity)
Names used: dengue virus NS2B-NS3 protease; DENV-2 NS2B-NS3 protease; NS2B-NS3 protease

Weng, Z.; Shao, X.; Graf, D.; Wang, C.; Klein, C.D.; Wang, J.; Zhou, G.C. Identification of fused bicyclic derivatives of pyrrolidine and imidazolidinone as dengue virus-2 NS2B-NS3 protease inhibitors (2017), Eur. J. Med. Chem., 125, 751-759 .
Organisms: Dengue virus type 2
Protein: DENV-2
Inhibitors (-): (3R,7aS)-2,3-bis(4-nitrophenyl)hexahydro-1H-pyrrolo-[1,2-c]imidazol-1-one (crystal structure analysis); (3R,7aS)-2-(4-nitrophenyl)-3-(4-(trifluoromethyl)-phenyl)-hexahydro-1H- pyrrolo[1,2-c]-imidazol-1-one (below 50% inhibition); (3R,7aS)-2-(4-nitrophenyl)-3-phenylhexahydro-1H-pyrrolo[1,2-c]imidazol-1-one (67% inhibition); (3R,7aS)-3-(3-nitrophenyl)-2-(4-nitrophenyl)hexahydro-1H-pyrrolo[1,2-c]imidazol-1-one (below 50% inhibition); (3R,7aS)-3-(4-chlorophenyl)-2-(4-nitrophenyl)hexahydro-1H-pyrrolo[1,2-c]-imidazol-1-one (below 50% inhibition, crystal structure analysis); (3R,7aS)-3-(4-isopropylphenyl)-2-(4-nitrophenyl)-hexahydro-1H-pyrrolo[1,2-c]imidazol-1-one (below 50% inhibition); (3R,7aS)-3-(4-methoxyphenyl)-2-(4-nitrophenyl)hexahydro-1H-pyrrolo[1,2-c]imidazol-1-one (below 50% inhibition); (3R,7aS)-3-(4-nitrobenzyl)-2-(4-nitrophenyl)hexahydro-1Hpyrrolo[1,2-c]-imidaz-ol-1-one (below 50% inhibition); (3R,7aS)-3-benzyl-2-(4-nitrophenyl)hexahydro-1H-pyrrolo[1,2-c]imidazol-1-one (42% inhibition); (3R,7aS)-3-ethyl-2-(4-nitrophenyl)hexahydro-1H-pyrrolo[1,2-c]imidazol-1-one (60% inhibition); (3R,7aS)-3-isopropyl-2-(4-nitrophenyl)hexahydro-1H-pyrrolo[1,2-c]imidazol-1-one (34% inhibition); (3R,7aS)-3-methyl-2-(4-nitrophenyl)hexahydro-1H-pyrrolo[1,2-c]imidazol-1-one (42% inhibition); (3S,7aS)-2,3-bis(4-nitrophenyl)hexahydro-1H-pyrrolo-[1,2-c]imidazol-1-one (below 50% inhibition); (3S,7aS)-2-(4-nitrophenyl)-3-(4-(trifluoromethyl)-phenyl)hexahydro-1H- pyrrolo[1,2-c]-imidazol-1-one (below 50% inhibition); (3S,7aS)-3-(4-chlorophenyl)-2-(4-nitrophenyl)hexa-hydro-1H-pyrrolo[1,2-c]imidazol-1-one (below 50% inhibition); (S)-2-(4-nitrophenyl)hexahydro-1H-pyrrolo[1,2-c]imida-zol-1-one (39% inhibition); D-methionyl-N-(4-nitrobenzyl)-L-prolinamide (64% inhibition); D-methionyl-N-benzyl-L-prolinamide (42% inhibition); D-methionyl-N-phenyl-L-prolinamide (below 50% inhibition); L-methionyl-N-(4-nitrophenyl)-L-prolinamide (68% inhibition); identification of fused bicyclic derivatives of pyrrolidine and imidazolidinone as dengue virus-2 NS2B-NS3 protease inhibitors. The preliminary structure-activity relationship reveals that a substituent and its stereochemistry at C-3 position, substitution (X) at N-2 arene and a linker (Y) between C-3 position and its attached arene are important for the fused-ring scaffold of pyrrolidino [1,2-c]imidazolidinone to block the active site of NS2B-NS3 protease. The linear dipeptide L-methionyl-N-(4-nitrophenyl)-L-prolinamide) and the non-peptidic fused ring L-methionyl-N-(4-nitrophenyl)-L-prolinamide) show comparable activities against DENV-2 NS2B-NS3 protease and wild-type DENV-2 virus in a viral replication assay
IC50: 0.0012 mM for (3R,7aS)-2,3-bis(4-nitrophenyl)hexahydro-1H-pyrrolo-[1,2-c]imidazol-1-one (pH and temperature not specified in the publication); 0.0012 mM for L-methionyl-N-(4-nitrophenyl)-L-prolinamide (pH and temperature not specified in the publication)
Names used: DENV-2 NS2B-NS3 protease; NS2B-NS3 protease

Gruba, N.; Rodriguez Martinez, J.I.; Grzywa, R.; Wysocka, M.; Skorenski, M.; Burmistrz, M.; Lecka, M.; Lesner, A.; Sienczyk, M.; Pyrc, K. Substrate profiling of Zika virus NS2B-NS3 protease (2016), FEBS Lett., 590, 3459-3468 .
Organisms: Zika virus
Protein: Q32ZE1 (ZIKV, isolated from macaques in Uganda in 1947)
Substrates and products: screening for potential intracellular substrates of NS3, substrate specificity analysis of recombinant enzyme NS2BLNNS3pr using synthesized FRET-type substrate libraries, peptide library preparation. Profiling of the P1-P4 substrate specificity of the NS2B-NS3 protease using a combinatorial chemistry approach and the split-and-mix method. Arg is the only preferred P1 residue of the enzyme, preference for Val at P4, and Lys at P3 and P2, no activity for Trp, Tyr, Asp, and Pro at P3 position, structure-function analysis, overview; N-(2-aminobenzoyl)-L-valyl-L-lysyl-L-lysyl-N-(3-carbamoyl-4-nitrophenyl)-L-argininamide + H2O => N-(2-aminobenzoyl)-L-valyl-L-lysyl-L-lysyl-L-arginine + 5-amino-2-nitrobenzamide (substrate binding structure in the enzyme's active site (PDB ID 5LC0), modeling. The peptidic substrate with the sequence ABZ-Val-Lys-Lys-Arg-ANB-NH2 is selected as the most efficient peptidic substrate with the nonprimed binding sites of ZIKV NS3 protease); Pyr-Arg-Thr-Lys-Arg-7-amido-4-methylcoumarin + H2O -> Pyr-Arg-Thr-Lys-Arg + 7-amino-4-methylcoumarin
Cofactors: NS2B cofactor (protein essential for activity)
Inhibitors (-): screening for potential intracellular substrates of NS3 and development of specific inhibitors of ZIKV protease, overview
KM: 0.111 mM for N-(2-aminobenzoyl)-L-valyl-L-lysyl-L-lysyl-N-(3-carbamoyl-4-nitrophenyl)-L-argininamide (pH 7.4, 37°C, phosphate buffer); 0.444 mM for N-(2-aminobenzoyl)-L-valyl-L-lysyl-L-lysyl-N-(3-carbamoyl-4-nitrophenyl)-L-argininamide (pH 8.5, 37°C, Tris-CHAPS-glycerol buffer)
kcat: 25.94 s-1 for N-(2-aminobenzoyl)-L-valyl-L-lysyl-L-lysyl-N-(3-carbamoyl-4-nitrophenyl)-L-argininamide (pH 7.4, 37°C, phosphate buffer); 343.73 s-1 for N-(2-aminobenzoyl)-L-valyl-L-lysyl-L-lysyl-N-(3-carbamoyl-4-nitrophenyl)-L-argininamide (pH 8.5, 37°C, Tris-CHAPS-glycerol buffer)
kcat/KM: 235 mM-1 s-1 for N-(2-aminobenzoyl)-L-valyl-L-lysyl-L-lysyl-N-(3-carbamoyl-4-nitrophenyl)-L-argininamide (pH 7.4, 37°C, phosphate buffer); 7760 mM-1 s-1 for N-(2-aminobenzoyl)-L-valyl-L-lysyl-L-lysyl-N-(3-carbamoyl-4-nitrophenyl)-L-argininamide (pH 8.5, 37°C, Tris-CHAPS-glycerol buffer)
Function: evolution (comparative analysis of the substrate specificity reveals that ZIKV NS3 protease follows the typical pattern for flaviviruses); physiological function (ZIKV expresses the serine protease NS3 which is responsible for viral protein processing and replication)
pH optimum: 7.4-8.5 (assay at)
Temperature optimum: 37 °C (assay at)
Cloning: recombinant expression of an active NS3pro domain fused with the NS2B cofactor (NS2BLNNS3pro) in a prokaryotic expression system
Names used: NS2B-NS3 protease; NS2B-NS3 serine protease

Li, Y.; Phoo, W.W.; Loh, Y.R.; Zhang, Z.; Ng, E.Y.; Wang, W.; Keller, T.H.; Luo, D.; Kang, C. Structural characterization of the linked NS2B-NS3 protease of Zika virus (2017), FEBS Lett., 591, 2338-2347 .
Organisms: Zika virus
Protein: ZIKV
Cofactors: NS2B cofactor (essential)
Inhibitors (-): AcKR-H
Function: solution NMR spectrum of recombinant gZiPro enzyme without inhibitor, overview. The inhibitor-bound gZiPro-AcKR-H complex adopts the closed conformation
Variants: construction of the NS2B cofactor region linked to the NS3 protease domain via a glycine-rich flexible linker (Gly4-Ser-Gly4 linker), structural dynamics of this conventional Zika protease (gZiPro) using NMR spectroscopy, overview. Although the glycine-rich linker in gZiPro does not alter the overall folding of the protease in solution, gZiPro is not homogenous in ion exchange chromatography. Compared to the unlinked protease construct, the artificial linker affects the chemical environment of many residues including H51 in the catalytic triad. Direct comparison of ZIKV protease constructs with and without an artificial linker, namely gZiPro (with the Gly4-Ser-Gly4 linker), bZiPro (unlinked NS2B NS3protease), and eZiPro (NS2B-NS3 junction sequence KTGKR as the linker). Solution NMR spectrum of recombinant gZiPro enzyme without inhibitor, overview. The inhibitor-bound gZiPro-AcKR-H complex adopts the closed conformation. Effect of the linker on the chemical environment of residues, dynamics of the linked protease, overview
Names used: NS2B-NS3 protease

Yao, Y.; Huo, T.; Lin, Y.L.; Nie, S.; Wu, F.; Hua, Y.; Wu, J.; Kneubehl, A.R.; Vogt, M.B.; Rico-Hesse, R.; Song, Y. Discovery, X-ray crystallography and antiviral activity of allosteric inhibitors of flavivirus NS2B-NS3 protease (2019), J. Am. Chem. Soc., 141, 6832-6836 .
Organisms: Dengue virus, West Nile virus, Zika virus
Protein: DENV [Dengue virus]; WNV [West Nile virus]; ZIKV [Zika virus]
Inhibitors (-): 1-(4-[3-[4-(furan-3-yl)phenyl]-5-(piperidin-4-ylmethoxy)pyrazin-2-yl]phenyl)methanamine [Dengue virus, West Nile virus, Zika virus]; discovery, X-ray crystallography and antiviral activity of allosteric inhibitors of flavivirus NS2B-NS3 protease. Compound screening followed by medicinal chemistry yield a series of drug-like, broadly active inhibitors of flavivirus proteases with IC50 as low as 120 nM. The inhibitors exhibit significant antiviral activities in cells (EC68: 300-600 nM). X-ray studies reveal that the inhibitors bind to an allosteric, mostly hydrophobic pocket of dengue NS3 and hold the protease in an open, catalytically inactive conformation [Dengue virus, West Nile virus]; discovery, X-ray crystallography and antiviral activity of allosteric inhibitors of flavivirus NS2B-NS3 protease. Compound screening followed by medicinal chemistry yield a series of drug-like, broadly active inhibitors of flavivirus proteases with IC50 as low as 120 nM. The inhibitors exhibit significant antiviral activities in cells (EC68: 300-600 nM) and in a mouse model of Zika virus infection. X-ray studies reveal that the inhibitors bind to an allosteric, mostly hydrophobic pocket of dengue NS3 and hold the protease in an open, catalytically inactive conformation [Zika virus]
Function: evolution (the flavivirus NS2B-NS3 protease is highly conserved in Zika, West Nile, and Dengue viruses) [Dengue virus, West Nile virus, Zika virus]
Application: drug development (the enzyme is an important drug target) [Dengue virus, West Nile virus, Zika virus]
Names used: flavivirus NS2B-NS3 protease [Dengue virus, West Nile virus, Zika virus]

Kouretova, J.; Hammamy, M.Z.; Epp, A.; Hardes, K.; Kallis, S.; Zhang, L.; Hilgenfeld, R.; Bartenschlager, R.; Steinmetzer, T. Effects of NS2B-NS3 protease and furin inhibition on West Nile and Dengue virus replication (2017), J. Enzyme Inhib. Med. Chem., 32, 712-721 .
Organisms: Dengue virus, West Nile virus
Protein: DENV [Dengue virus]; WNV [West Nile virus]
Substrates and products: phenylacetyl-Lys-Lys-Arg-4-nitroanilide + H2O -> phenylacetyl-Lys-Lys-Arg + 4-nitroaniline [Dengue virus]; phenylacetyl-Lys-Lys-Arg-4-nitroanilide + H2O -> phenylacetyl-Lys-Lys-Arg + 4-nitroaniline (chromogenic substrate) [West Nile virus]
Inhibitors (-): (2S)-4-[3-(aminomethyl)phenyl]-2-([(2S)-4-[3-(aminomethyl)phenyl]-2-[(phenylacetyl)amino]butanoyl]amino)-N-[(trans-4-carbamimidamidocyclohexyl)methyl]butanamide (5.5% inhibition) [Dengue virus]; (2S)-4-[3-(aminomethyl)phenyl]-2-([(2S)-4-[3-(aminomethyl)phenyl]-2-[(phenylacetyl)amino]butanoyl]amino)-N-[(trans-4-carbamimidamidocyclohexyl)methyl]butanamide [West Nile virus]; (2S)-4-[4-(aminomethyl)phenyl]-2-([(2S)-4-[4-(aminomethyl)phenyl]-2-[(phenylacetyl)amino]butanoyl]amino)-N-[(trans-4-carbamimidamidocyclohexyl)methyl]butanamide (10.8% inhibition) [Dengue virus]; (2S)-4-[4-(aminomethyl)phenyl]-2-([(2S)-4-[4-(aminomethyl)phenyl]-2-[(phenylacetyl)amino]butanoyl]amino)-N-[(trans-4-carbamimidamidocyclohexyl)methyl]butanamide [West Nile virus]; (2S)-N-[(trans-4-carbamimidamidocyclohexyl)methyl]-4-[3-(carbamimidamidomethyl)phenyl]-2-([(2S)-4-[3-(carbamimidamidomethyl)phenyl]-2-[(phenylacetyl)amino]butanoyl]amino)butanamide [Dengue virus, West Nile virus]; (2S)-N-[(trans-4-carbamimidamidocyclohexyl)methyl]-4-[4-(carbamimidamidomethyl)phenyl]-2-([(2S)-4-[4-(carbamimidamidomethyl)phenyl]-2-[(phenylacetyl)amino]butanoyl]amino)butanamide (17.1% inhibition) [Dengue virus]; (2S)-N-[(trans-4-carbamimidamidocyclohexyl)methyl]-4-[4-(carbamimidamidomethyl)phenyl]-2-([(2S)-4-[4-(carbamimidamidomethyl)phenyl]-2-[(phenylacetyl)amino]butanoyl]amino)butanamide [West Nile virus]; 4-(guanidinomethyl)-phenylacetyl-Lys-Lys-Arg-NH2 [Dengue virus, West Nile virus]; inhibitor screening, a strong inhibitory potency is found for simple phenylacetyl-capped tripeptides containing a C-terminal P1 arginyl amide moiety and for their elongated derivatives with one or two glycine residues in the P1' and P2' positions. Inhibitory potencies of synthesized compounds, comparison to human furin, and West nile virus, structure-activity relationships, overview [Dengue virus]; inhibitor screening, a strong inhibitory potency is found for simple phenylacetyl-capped tripeptides containing a C-terminal P1 arginyl amide moiety and for their elongated derivatives with one or two glycine residues in the P1' and P2' positions. The compounds seem to be poor substrates of the WNV NS2BNS3 protease and therefore, act as competitive inhibitors. Inhibitory potencies of synthesized compounds, comparison to human furin, and West nile virus, structure-activity relationships, overview [West Nile virus]; N-[(2S)-1-[[(trans-4-carbamimidamidocyclohexyl)methyl]amino]-4-(4-carbamimidamidophenyl)-1-oxobutan-2-yl]-N2-(phenylacetyl)-L-lysinamide (14.7% inhibition) [Dengue virus]; N-[(2S)-1-[[(trans-4-carbamimidamidocyclohexyl)methyl]amino]-4-(4-carbamimidamidophenyl)-1-oxobutan-2-yl]-N2-(phenylacetyl)-L-lysinamide [West Nile virus]; N-[(2S)-1-[[(trans-4-carbamimidamidocyclohexyl)methyl]amino]-4-[3-(carbamimidamidomethyl)cyclohexa-1,5-dien-1-yl]-1-oxobutan-2-yl]-N2-(phenylacetyl)-L-lysinamide [Dengue virus, West Nile virus]; N-[(2S)-1-[[(trans-4-carbamimidamidocyclohexyl)methyl]amino]-4-[4-(carbamimidamidomethyl)phenyl]-1-oxobutan-2-yl]-N2-(phenylacetyl)-L-lysinamide [Dengue virus, West Nile virus]; N-[(2S)-4-[3-(aminomethyl)phenyl]-1-[[(trans-4-carbamimidamidocyclohexyl)methyl]amino]-1-oxobutan-2-yl]-N2-(phenylacetyl)-L-lysinamide [Dengue virus, West Nile virus]; N-[(2S)-4-[4-(aminomethyl)phenyl]-1-[[(trans-4-carbamimidamidocyclohexyl)methyl]amino]-1-oxobutan-2-yl]-N2-(phenylacetyl)-L-ornithinamide [Dengue virus, West Nile virus]; N-[(trans-4-carbamimidamidocyclohexyl)methyl]-N2-[(2S)-4-(3-carbamimidamidophenyl)-2-[(phenylacetyl)amino]butanoyl]-L-lysinamide [Dengue virus, West Nile virus]; N-[(trans-4-carbamimidamidocyclohexyl)methyl]-N2-[(2S)-4-[3-(carbamimidamidomethyl)phenyl]-2-[(phenylacetyl)amino]butanoyl]-L-lysinamide (31.1% inhibition) [Dengue virus]; N-[(trans-4-carbamimidamidocyclohexyl)methyl]-N2-[(2S)-4-[3-(carbamimidamidomethyl)phenyl]-2-[(phenylacetyl)amino]butanoyl]-L-lysinamide [West Nile virus]; N-[(trans-4-carbamimidamidocyclohexyl)methyl]-N2-[(2S)-4-[4-(carbamimidamidomethyl)phenyl]-2-[(phenylacetyl)amino]butanoyl]-L-lysinamide [Dengue virus, West Nile virus]
Inhibitors (-): N2-(1,3-benzodioxol-5-ylacetyl)-L-lysyl-L-lysinamide (19.9% inhibition) [Dengue virus]; N2-(1,3-benzodioxol-5-ylacetyl)-L-lysyl-L-lysinamide [West Nile virus]; N2-(adamant-1-yl(amino)acetyl)-L-lysyl-L-lysinamide (14.6% inhibition) [Dengue virus]; N2-(adamant-1-yl(amino)acetyl)-L-lysyl-L-lysinamide [West Nile virus]; N2-(adamant-1-ylacetyl)-L-lysyl-L-lysinamide (24.2% inhibition) [Dengue virus]; N2-(adamant-1-ylacetyl)-L-lysyl-L-lysinamide [West Nile virus]; N2-(biphenyl-4-ylacetyl)-L-lysyl-L-lysinamide (27.1% inhibition) [Dengue virus]; N2-(biphenyl-4-ylacetyl)-L-lysyl-L-lysinamide [West Nile virus]; N2-(cyclohexylacetyl)-L-lysyl-L-lysinamide (31.7% inhibition; 36.7% inhibition) [Dengue virus]; N2-(cyclohexylacetyl)-L-lysyl-L-lysinamide [West Nile virus]; N2-(phenylacetyl)-L-lysyl-L-lysinamide (20.8% inhibition) [Dengue virus]; N2-(phenylacetyl)-L-lysyl-L-lysinamide [West Nile virus]; N2-(phenylacetyl)-L-lysyl-L-lysine [Dengue virus, West Nile virus]; N2-(phenylacetyl)-L-lysyl-L-lysyl-3-methylvalinamide (6.4% inhibition) [Dengue virus]; N2-(phenylacetyl)-L-lysyl-L-lysyl-3-methylvalinamide [West Nile virus]; N2-(phenylacetyl)-L-lysyl-L-lysyl-D-alaninamide (12.0% inhibition) [Dengue virus]; N2-(phenylacetyl)-L-lysyl-L-lysyl-D-alaninamide [West Nile virus]; N2-(phenylacetyl)-L-lysyl-L-lysyl-L-alaninamide (5.6% inhibition) [Dengue virus]; N2-(phenylacetyl)-L-lysyl-L-lysyl-L-alaninamide [West Nile virus]; N2-(phenylacetyl)-L-lysyl-L-lysyl-L-prolinamide (5.2% inhibition) [Dengue virus]; N2-(phenylacetyl)-L-lysyl-L-lysyl-L-prolinamide [West Nile virus]; N2-(phenylacetyl)-L-lysyl-L-lysyl-L-valinamide (12.0% inhibition) [Dengue virus]; N2-(phenylacetyl)-L-lysyl-L-lysyl-L-valinamide [West Nile virus]; N2-(phenylacetyl)-L-lysyl-L-lysyl-N2-methylglycinamide (3.2% inhibition) [Dengue virus]; N2-(phenylacetyl)-L-lysyl-L-lysyl-N2-methylglycinamide [West Nile virus]; N2-(phenylacetyl)-L-lysyl-L-lysylglycinamide (30.7% inhibition) [Dengue virus]; N2-(phenylacetyl)-L-lysyl-L-lysylglycinamide [West Nile virus]; N2-(phenylacetyl)-L-lysyl-N-(2-aminoprop-2-en-1-yl)-L-lysinamide (35.1% inhibition) [Dengue virus]; N2-(phenylacetyl)-L-lysyl-N-(2-aminoprop-2-en-1-yl)-L-lysinamide [West Nile virus]; N2-(phenylacetyl)-L-lysyl-N-(4-amino-4-oxobutyl)-L-lysinamide (26.3% inhibition) [Dengue virus]; N2-(phenylacetyl)-L-lysyl-N-(4-amino-4-oxobutyl)-L-lysinamide [West Nile virus]; N2-(phenylacetyl)-L-lysyl-N-(5-amino-5-oxopentyl)-L-lysinamide [Dengue virus, West Nile virus]; N2-(phenylacetyl)-L-ornithyl-N-[(trans-4-carbamimidamidocyclohexyl)methyl]-L-lysinamide [Dengue virus, West Nile virus]; N2-[(2S)-4-[3-(aminomethyl)phenyl]-2-[(phenylacetyl)amino]butanoyl]-N-[(trans-4-carbamimidamidocyclohexyl)methyl]-L-lysinamide [Dengue virus, West Nile virus]; N2-[(2S)-4-[4-(aminomethyl)phenyl]-2-[(phenylacetyl)amino]butanoyl]-N-[(trans-4-carbamimidamidocyclohexyl)methyl]-L-lysinamide (12.4% inhibition) [Dengue virus]; N2-[(2S)-4-[4-(aminomethyl)phenyl]-2-[(phenylacetyl)amino]butanoyl]-N-[(trans-4-carbamimidamidocyclohexyl)methyl]-L-lysinamide [West Nile virus]; N2-[(3,4-dichlorophenyl)acetyl]-L-ornithyl-N-[(trans-4-carbamimidamidocyclohexyl)methyl]-L-lysinamide [West Nile virus]; N2-[(3,4-dimethylphenyl)acetyl]-L-lysyl-L-lysinamide (25.1% inhibition) [Dengue virus]; N2-[(3,4-dimethylphenyl)acetyl]-L-lysyl-L-lysinamide [West Nile virus]; N2-[(3,4-dimethylphenyl)acetyl]-L-lysyl-L-lysylglycinamide (45.0% inhibition) [Dengue virus]; N2-[(3,4-dimethylphenyl)acetyl]-L-lysyl-L-lysylglycinamide [West Nile virus]; N2-[(3-aminophenyl)acetyl]-L-lysyl-L-lysinamide (27.5% inhibition) [Dengue virus]; N2-[(3-aminophenyl)acetyl]-L-lysyl-L-lysinamide [West Nile virus]; N2-[(4-hydroxyphenyl)acetyl]-L-lysyl-L-lysinamide (27.5% inhibition) [Dengue virus]; N2-[(4-hydroxyphenyl)acetyl]-L-lysyl-L-lysinamide [West Nile virus]; N2-[(acetylamino)(phenyl)acetyl]-L-lysyl-L-lysinamide [Dengue virus, West Nile virus]; N2-[amino(phenyl)acetyl]-L-lysyl-L-lysinamide [Dengue virus, West Nile virus]
Inhibitors (-): N2-[[3-(aminomethyl)phenyl]acetyl]-L-lysyl-L-lysinamide (12.4% inhibition) [Dengue virus]; N2-[[3-(aminomethyl)phenyl]acetyl]-L-lysyl-L-lysinamide [West Nile virus]; N2-[[3-(carbamimidamidomethyl)phenyl]acetyl]-L-lysyl-L-lysinamide (32.3% inhibition) [Dengue virus]; N2-[[3-(carbamimidamidomethyl)phenyl]acetyl]-L-lysyl-L-lysinamide [West Nile virus]; N2-[[4-(aminomethyl)phenyl]acetyl]-L-lysyl-L-lysinamide (31.7% inhibition) [Dengue virus]; N2-[[4-(aminomethyl)phenyl]acetyl]-L-lysyl-L-lysinamide [West Nile virus]; N2-[[4-(carbamimidamidomethyl)phenyl]acetyl]-L-arginyl-3-methyl-L-valyl-N-(4-carbamimidoylbenzyl)-L-argininamide [Dengue virus, West Nile virus]; N2-[[4-(carbamimidamidomethyl)phenyl]acetyl]-L-arginyl-L-arginyl-N-(4-carbamimidoylbenzyl)-L-argininamide [Dengue virus, West Nile virus]; N2-[[4-(carbamimidamidomethyl)phenyl]acetyl]-L-arginyl-L-lysyl-N-(4-carbamimidoylbenzyl)-L-argininamide [Dengue virus, West Nile virus]; N2-[[4-(carbamimidamidomethyl)phenyl]acetyl]-L-arginyl-L-valyl-N-(4-carbamimidoylbenzyl)-L-argininamide [Dengue virus, West Nile virus]; N2-[[4-(carbamimidamidomethyl)phenyl]acetyl]-L-lysyl-L-lysinamide (65.0% inhibition) [Dengue virus]; N2-[[4-(carbamimidamidomethyl)phenyl]acetyl]-L-lysyl-L-lysinamide [West Nile virus]
Ki: 0.00011 mM for N2-[(3,4-dichlorophenyl)acetyl]-L-ornithyl-N-[(trans-4-carbamimidamidocyclohexyl)methyl]-L-lysinamide (pH 8.5, 22°C) [West Nile virus]; 0.00011 mM for N2-[[4-(carbamimidamidomethyl)phenyl]acetyl]-L-lysyl-L-lysinamide (pH 8.5, 22°C) [West Nile virus]; 0.00011 mM for 4-(guanidinomethyl)-phenylacetyl-Lys-Lys-Arg-NH2 (pH 8.5, 22°C) [West Nile virus]; 0.00018 mM for N2-[[3-(carbamimidamidomethyl)phenyl]acetyl]-L-lysyl-L-lysinamide (pH 8.5, 22°C) [West Nile virus]; 0.00036 mM for N2-[[3-(aminomethyl)phenyl]acetyl]-L-lysyl-L-lysinamide (pH 8.5, 22°C) [West Nile virus]; 0.00038 mM for N2-[[4-(aminomethyl)phenyl]acetyl]-L-lysyl-L-lysinamide (pH 8.5, 22°C) [West Nile virus]; 0.00053 mM for N2-(biphenyl-4-ylacetyl)-L-lysyl-L-lysinamide (pH 8.5, 22°C) [West Nile virus]; 0.00054 mM for N2-[(4-hydroxyphenyl)acetyl]-L-lysyl-L-lysinamide (pH 8.5, 22°C) [West Nile virus]; 0.00065 mM for N2-[[4-(carbamimidamidomethyl)phenyl]acetyl]-L-arginyl-L-arginyl-N-(4-carbamimidoylbenzyl)-L-argininamide (pH 8.5, 22°C) [West Nile virus]; 0.00068 mM for N2-(1,3-benzodioxol-5-ylacetyl)-L-lysyl-L-lysinamide (pH 8.5, 22°C) [West Nile virus]; 0.00082 mM for N2-[[4-(carbamimidamidomethyl)phenyl]acetyl]-L-arginyl-L-lysyl-N-(4-carbamimidoylbenzyl)-L-argininamide (pH 8.5, 22°C) [West Nile virus]; 0.00113 mM for N2-[(3,4-dimethylphenyl)acetyl]-L-lysyl-L-lysinamide (pH 8.5, 22°C) [West Nile virus]; 0.0012 mM for N2-(phenylacetyl)-L-ornithyl-N-[(trans-4-carbamimidamidocyclohexyl)methyl]-L-lysinamide (pH 8.5, 22°C) [West Nile virus]; 0.0012 mM for N2-[(3-aminophenyl)acetyl]-L-lysyl-L-lysinamide (pH 8.5, 22°C) [West Nile virus]; 0.00122 mM for N2-[[4-(carbamimidamidomethyl)phenyl]acetyl]-L-arginyl-L-lysyl-N-(4-carbamimidoylbenzyl)-L-argininamide (pH 8.5, 22°C) [Dengue virus]; 0.00156 mM for N2-(phenylacetyl)-L-lysyl-N-(2-aminoprop-2-en-1-yl)-L-lysinamide (pH 8.5, 22°C) [West Nile virus]; 0.0018 mM for N2-[(3,4-dimethylphenyl)acetyl]-L-lysyl-L-lysylglycinamide (pH 8.5, 22°C) [West Nile virus]; 0.00247 mM for N2-(phenylacetyl)-L-lysyl-L-lysinamide (pH 8.5, 22°C) [West Nile virus]; 0.00256 mM for N2-(phenylacetyl)-L-lysyl-L-lysylglycinamide (pH 8.5, 22°C) [West Nile virus]; 0.0036 mM for N2-[amino(phenyl)acetyl]-L-lysyl-L-lysinamide (pH 8.5, 22°C) [West Nile virus]; 0.00418 mM for N2-[(acetylamino)(phenyl)acetyl]-L-lysyl-L-lysinamide (pH 8.5, 22°C) [West Nile virus]; 0.00471 mM for N2-[(2S)-4-[4-(aminomethyl)phenyl]-2-[(phenylacetyl)amino]butanoyl]-N-[(trans-4-carbamimidamidocyclohexyl)methyl]-L-lysinamide (pH 8.5, 22°C) [West Nile virus]; 0.0048 mM for N2-(cyclohexylacetyl)-L-lysyl-L-lysinamide (pH 8.5, 22°C) [West Nile virus]; 0.0057 mM for N2-[[4-(carbamimidamidomethyl)phenyl]acetyl]-L-arginyl-L-valyl-N-(4-carbamimidoylbenzyl)-L-argininamide (pH 8.5, 22°C) [West Nile virus]; 0.00645 mM for N2-[[4-(carbamimidamidomethyl)phenyl]acetyl]-L-arginyl-3-methyl-L-valyl-N-(4-carbamimidoylbenzyl)-L-argininamide (pH 8.5, 22°C) [West Nile virus]; 0.0116 mM for N2-[[4-(carbamimidamidomethyl)phenyl]acetyl]-L-arginyl-L-arginyl-N-(4-carbamimidoylbenzyl)-L-argininamide (pH 8.5, 22°C) [Dengue virus]; 0.0136 mM for (2S)-4-[4-(aminomethyl)phenyl]-2-([(2S)-4-[4-(aminomethyl)phenyl]-2-[(phenylacetyl)amino]butanoyl]amino)-N-[(trans-4-carbamimidamidocyclohexyl)methyl]butanamide (pH 8.5, 22°C) [West Nile virus]; 0.0138 mM for N2-(adamant-1-ylacetyl)-L-lysyl-L-lysinamide (pH 8.5, 22°C) [West Nile virus]; 0.015 mM for N2-(phenylacetyl)-L-lysyl-N-(4-amino-4-oxobutyl)-L-lysinamide (pH 8.5, 22°C) [West Nile virus]; 0.017 mM for N2-(phenylacetyl)-L-lysyl-N-(5-amino-5-oxopentyl)-L-lysinamide (pH 8.5, 22°C) [West Nile virus]; 0.0182 mM for N-[(2S)-1-[[(trans-4-carbamimidamidocyclohexyl)methyl]amino]-4-(4-carbamimidamidophenyl)-1-oxobutan-2-yl]-N2-(phenylacetyl)-L-lysinamide (pH 8.5, 22°C) [West Nile virus]; 0.0216 mM for (2S)-N-[(trans-4-carbamimidamidocyclohexyl)methyl]-4-[3-(carbamimidamidomethyl)phenyl]-2-([(2S)-4-[3-(carbamimidamidomethyl)phenyl]-2-[(phenylacetyl)amino]butanoyl]amino)butanamide (pH 8.5, 22°C) [West Nile virus]